# CIC
Type: protein
Organism: Homo sapiens
Identifier: Q96RK0
Protein name: Protein capicua homolog

Targets:
1. CIC up-regulates the activity of SWI/SNF complex (complex) by binding. PMID 32229723
2. CIC up-regulates the activity of Sin3B_complex (complex) by binding. PMID 32229723